ETV5 (ETS variant transcription factor 5)
Homo sapiens, TRRUST v2

Content: regulatory links found by sentence-based text mining and checked by hand

Activated targets (1):
- ICAM1 (intercellular adhesion molecule 1): PMID 9572487

Targets, direction not stated (1):
- MMP2 (matrix metallopeptidase 2): PMID 22968857
